Swainston2016 - Reconstruction of human metabolic network (Recon 2.2) (BioModels MODEL1603150001): Reactions with no subsystem (part 5 of 7)
Organism: Homo sapiens
849 reactions and 174 genes.

reaction | equation | compartment | EC | gene rule | PMID
FAOXC121_3Em: Beta oxidation fatty acid | H2O + NAD(1-) + coenzyme A(4-) + C12:1 fatty acyl-coa, derived from C18:1 → H+ + NADH(2-) + acetyl-CoA(4-) + decanoyl-CoA(4-) | mitochondrion | - | (ECI2 and HADHA and HADHB) or (ECI1 and HADHA and HADHB) | -
FAOXC121_3Zm: Beta oxidation fatty acid | H2O + NAD(1-) + coenzyme A(4-) + C12:1 fatty acyl-coa, derived from C18:1 → H+ + NADH(2-) + acetyl-CoA(4-) + decanoyl-CoA(4-) | mitochondrion | - | (ECI2 and HADHA and HADHB) or (ECI1 and HADHA and HADHB) | -
FAOXC121_5Em: Beta oxidation fatty acid | H2O + NAD(1-) + coenzyme A(4-) + FAD + C12:1 fatty acyl-coa, derived from C18:1 → H+ + NADH(2-) + FADH2(2-) + acetyl-CoA(4-) + trans-dec-3-enoyl-CoA(4-) | mitochondrion | - | (HADHA and HADHB and ACADL) or (HADHA and HADHB and ACADM) or (HADHA and HADHB and ACADVL) | -
FAOXC122_3E_6Em: Beta oxidation of fatty acid | H2O + NAD(1-) + coenzyme A(4-) + C12:2 fatty acyl-coa, derived from C18:2 → H+ + NADH(2-) + acetyl-CoA(4-) + C10:1 fatty acyl-coa, derived from C18:2 | mitochondrion | - | (ECI2 and HADHA and HADHB) or (ECI1 and HADHA and HADHB) | -
FAOXC130110m: Beta oxidation of long chain fatty acid (odd chain) | H2O + NAD(1-) + coenzyme A(4-) + FAD + tridecanoyl-CoA(4-) → H+ + NADH(2-) + FADH2(2-) + acetyl-CoA(4-) + undecanoyl-CoA(4-) | mitochondrion | - | (ACAD9 and HADHA and HADHB) or (HADHA and HADHB and ACADL) or (HADHA and HADHB and ACADM) or (HADHA and HADHB and ACADVL) | -
FAOXC140120m: Beta oxidation of long chain fatty acid | H2O + NAD(1-) + coenzyme A(4-) + FAD + myristoyl-CoA(4-) → H+ + NADH(2-) + FADH2(2-) + acetyl-CoA(4-) + lauroyl-CoA(4-) | mitochondrion | - | (ACAD9 and HADHA and HADHB) or (HADHA and HADHB and ACADL) or (HADHA and HADHB and ACADM) or (HADHA and HADHB and ACADVL) | -
FAOXC141_5Em: Beta oxidation fatty acid | H2O + NAD(1-) + coenzyme A(4-) + FAD + C14:1 fatty acyl-coa, derived from C18:1 → H+ + NADH(2-) + FADH2(2-) + acetyl-CoA(4-) + C12:1 fatty acyl-coa, derived from C18:1 | mitochondrion | - | (ACAD9 and HADHA and HADHB) or (HADHA and HADHB and ACADL) or (HADHA and HADHB and ACADM) or (HADHA and HADHB and ACADVL) | -
FAOXC141_5Zm: Beta oxidation fatty acid | H2O + NAD(1-) + coenzyme A(4-) + FAD + (5Z)-tetradecenoyl-CoA(4-) → H+ + NADH(2-) + FADH2(2-) + acetyl-CoA(4-) + C12:1 fatty acyl-coa, derived from C18:1 | mitochondrion | - | (ACAD9 and HADHA and HADHB) or (HADHA and HADHB and ACADL) or (HADHA and HADHB and ACADM) or (HADHA and HADHB and ACADVL) | -
FAOXC141_7Em: Beta oxidation fatty acid | H2O + NAD(1-) + coenzyme A(4-) + FAD + C14:1 fatty acyl-coa, derived from C18:1 → H+ + NADH(2-) + FADH2(2-) + acetyl-CoA(4-) + C12:1 fatty acyl-coa, derived from C18:1 | mitochondrion | - | (ACAD9 and HADHA and HADHB) or (HADHA and HADHB and ACADL) or (HADHA and HADHB and ACADM) or (HADHA and HADHB and ACADVL) | -
FAOXC142_5E_8Em: Beta oxidation of fatty acid | H2O + NAD(1-) + coenzyme A(4-) + FAD + C14:2 fatty acyl-coa, derived from C18:2 → H+ + NADH(2-) + FADH2(2-) + acetyl-CoA(4-) + C12:2 fatty acyl-coa, derived from C18:2 | mitochondrion | - | (ACAD9 and HADHA and HADHB) or (HADHA and HADHB and ACADL) or (HADHA and HADHB and ACADM) or (HADHA and HADHB and ACADVL) | -
FAOXC150130m: Beta oxidation of long chain fatty acid (odd chain) | H2O + NAD(1-) + coenzyme A(4-) + FAD + pentadecanoyl Coenzyme A → H+ + NADH(2-) + FADH2(2-) + acetyl-CoA(4-) + tridecanoyl-CoA(4-) | mitochondrion | - | (ACAD9 and HADHA and HADHB) or (HADHA and HADHB and ACADL) or (HADHA and HADHB and ACADM) or (HADHA and HADHB and ACADVL) | -
FAOXC160140m: Beta oxidation of long chain fatty acid | H2O + NAD(1-) + coenzyme A(4-) + FAD + palmitoyl-CoA(4-) → H+ + NADH(2-) + FADH2(2-) + acetyl-CoA(4-) + myristoyl-CoA(4-) | mitochondrion | - | (ACAD9 and HADHA and HADHB) or (HADHA and HADHB and ACADL) or (HADHA and HADHB and ACADM) or (HADHA and HADHB and ACADVL) | -
FAOXC161_7Em: Beta oxidation fatty acid | H2O + NAD(1-) + coenzyme A(4-) + FAD + C16:1 fatty acyl-coa, derived from C18:1 → H+ + NADH(2-) + FADH2(2-) + acetyl-CoA(4-) + C14:1 fatty acyl-coa, derived from C18:1 | mitochondrion | - | (ACAD9 and HADHA and HADHB) or (HADHA and HADHB and ACADL) or (HADHA and HADHB and ACADM) or (HADHA and HADHB and ACADVL) | -
FAOXC161_7Zm: Beta oxidation fatty acid | H2O + NAD(1-) + coenzyme A(4-) + FAD + C16:1 fatty acyl-coa, derived from C18:1 → H+ + NADH(2-) + FADH2(2-) + acetyl-CoA(4-) + (5Z)-tetradecenoyl-CoA(4-) | mitochondrion | - | (ACAD9 and HADHA and HADHB) or (HADHA and HADHB and ACADL) or (HADHA and HADHB and ACADM) or (HADHA and HADHB and ACADVL) | -
FAOXC161_9Em: Beta oxidation fatty acid | H2O + NAD(1-) + coenzyme A(4-) + FAD + trans-9-octadecenoyl-CoA(4-) → H+ + NADH(2-) + FADH2(2-) + acetyl-CoA(4-) + C14:1 fatty acyl-coa, derived from C18:1 | mitochondrion | - | (ACAD9 and HADHA and HADHB) or (HADHA and HADHB and ACADL) or (HADHA and HADHB and ACADM) or (HADHA and HADHB and ACADVL) | -
FAOXC161140m: Beta oxidation fatty acid | H2O + NAD(1-) + coenzyme A(4-) + (E)-hexadec-2-enoyl-CoA(4-) → H+ + NADH(2-) + acetyl-CoA(4-) + myristoyl-CoA(4-) | mitochondrion | - | HADHA and HADHB | -
FAOXC162_7E_10Em: Beta oxidation of fatty acid | H2O + NAD(1-) + coenzyme A(4-) + FAD + C16:2 fatty acyl-coa, derived from C18:2 → H+ + NADH(2-) + FADH2(2-) + acetyl-CoA(4-) + C14:2 fatty acyl-coa, derived from C18:2 | mitochondrion | - | (ACAD9 and HADHA and HADHB) or (HADHA and HADHB and ACADL) or (HADHA and HADHB and ACADM) or (HADHA and HADHB and ACADVL) | -
FAOXC162_7Z_10Zm: Beta oxidation of fatty acid | H2O + NAD(1-) + coenzyme A(4-) + FAD + C16:2 fatty acyl-coa, derived from C18:2 → H+ + NADH(2-) + FADH2(2-) + acetyl-CoA(4-) + C14:2 fatty acyl-coa, derived from C18:3 | mitochondrion | - | (ACAD9 and HADHA and HADHB) or (HADHA and HADHB and ACADL) or (HADHA and HADHB and ACADM) or (HADHA and HADHB and ACADVL) | -
FAOXC163_7Z_10Z_13Zm: Beta oxidation of fatty acid | H2O + NAD(1-) + coenzyme A(4-) + FAD + C16:3 fatty acyl-coa, derived from C18:3 → H+ + NADH(2-) + FADH2(2-) + acetyl-CoA(4-) + C14:3 fatty acyl-coa, derived from C18:3 | mitochondrion | - | (ACAD9 and HADHA and HADHB) or (HADHA and HADHB and ACADL) or (HADHA and HADHB and ACADM) or (HADHA and HADHB and ACADVL) | -
FAOXC170150m: Beta oxidation of long chain fatty acid (odd chain) | H2O + NAD(1-) + coenzyme A(4-) + FAD + heptadecanoyl coa → H+ + NADH(2-) + FADH2(2-) + acetyl-CoA(4-) + pentadecanoyl Coenzyme A | mitochondrion | - | (ACAD9 and HADHA and HADHB) or (HADHA and HADHB and ACADL) or (HADHA and HADHB and ACADM) or (HADHA and HADHB and ACADVL) | -
FAOXC181_11Em: Beta oxidation fatty acid | H2O + NAD(1-) + coenzyme A(4-) + FAD + (11E)-octadecenoyl-CoA(4-) → H+ + NADH(2-) + FADH2(2-) + acetyl-CoA(4-) + trans-9-octadecenoyl-CoA(4-) | mitochondrion | - | (ACAD9 and HADHA and HADHB) or (HADHA and HADHB and ACADL) or (HADHA and HADHB and ACADM) or (HADHA and HADHB and ACADVL) | -
FAOXC181_9Em: Beta oxidation fatty acid | H2O + NAD(1-) + coenzyme A(4-) + FAD + trans-2-octadecenoyl-CoA → H+ + NADH(2-) + FADH2(2-) + acetyl-CoA(4-) + C16:1 fatty acyl-coa, derived from C18:1 | mitochondrion | - | (ACAD9 and HADHA and HADHB) or (HADHA and HADHB and ACADL) or (HADHA and HADHB and ACADM) or (HADHA and HADHB and ACADVL) | -
FAOXC181_9Zm: Beta oxidation fatty acid | H2O + NAD(1-) + coenzyme A(4-) + FAD + oleoyl-CoA(4-) → H+ + NADH(2-) + FADH2(2-) + acetyl-CoA(4-) + C16:1 fatty acyl-coa, derived from C18:1 | mitochondrion | - | (ACAD9 and HADHA and HADHB) or (HADHA and HADHB and ACADL) or (HADHA and HADHB and ACADM) or (HADHA and HADHB and ACADVL) | -
FAOXC182_9E_12Em: Beta oxidation of fatty acid | H2O + NAD(1-) + coenzyme A(4-) + FAD + linoelaidyl coenzyme A → H+ + NADH(2-) + FADH2(2-) + acetyl-CoA(4-) + C16:2 fatty acyl-coa, derived from C18:2 | mitochondrion | - | (ACAD9 and HADHA and HADHB) or (HADHA and HADHB and ACADL) or (HADHA and HADHB and ACADM) or (HADHA and HADHB and ACADVL) | -
FAOXC182_9Z_12Zm: Beta oxidation of fatty acid | H2O + NAD(1-) + coenzyme A(4-) + FAD + linoleoyl-CoA → H+ + NADH(2-) + FADH2(2-) + acetyl-CoA(4-) + C16:2 fatty acyl-coa, derived from C18:2 | mitochondrion | - | (ACAD9 and HADHA and HADHB) or (HADHA and HADHB and ACADL) or (HADHA and HADHB and ACADM) or (HADHA and HADHB and ACADVL) | -
FAOXC183_6Z_9Z_12Zm: Beta oxidation of long chain fatty acid | H2O + NAD(1-) + coenzyme A(4-) + FAD + gamma-linolenoyl-CoA(4-) → H+ + NADH(2-) + FADH2(2-) + acetyl-CoA(4-) + C16:3 fatty acyl-coa, derived from C18:3 | mitochondrion | - | (ACAD9 and HADHA and HADHB) or (HADHA and HADHB and ACADL) or (HADHA and HADHB and ACADM) or (HADHA and HADHB and ACADVL) | -
FAOXC183_9Z_12Z_15Zm: Beta oxidation of fatty acid | H2O + NAD(1-) + coenzyme A(4-) + FAD + alpha-linolenoyl-CoA → H+ + NADH(2-) + FADH2(2-) + acetyl-CoA(4-) + C16:3 fatty acyl-coa, derived from C18:3 | mitochondrion | - | (ACAD9 and HADHA and HADHB) or (HADHA and HADHB and ACADL) or (HADHA and HADHB and ACADM) or (HADHA and HADHB and ACADVL) | -
FAOXC184_6Z_9Z_12Z_15Zm: Beta oxidation of fatty acid | H2O + NAD(1-) + coenzyme A(4-) + FAD + (6Z,9Z,12Z,15Z)-octadecatetraenoyl-CoA(4-) → H+ + NADH(2-) + FADH2(2-) + acetyl-CoA(4-) + C16:4 fatty acyl-coa, derived from C18:4 | mitochondrion | - | (ACAD9 and HADHA and HADHB) or (HADHA and HADHB and ACADL) or (HADHA and HADHB and ACADM) or (HADHA and HADHB and ACADVL) | -
FAOXC185_3Z_6Z_9Z_12Z_15Zm: Beta oxidation of fatty acid | H2O + NAD(1-) + coenzyme A(4-) + C18:5 fatty acyl-coa, derived from C20:5 → H+ + NADH(2-) + acetyl-CoA(4-) + C16:4 fatty acyl-coa, derived from C18:4 | mitochondrion | - | (ECI2 and HADHA and HADHB) or (ECI1 and HADHA and HADHB) | -
FAOXC204184m2 | H2O + NAD(1-) + coenzyme A(4-) + FAD + (8Z,11Z,14Z,17Z)-icosatetraenoyl-CoA(4-) → H+ + NADH(2-) + FADH2(2-) + acetyl-CoA(4-) + (6Z,9Z,12Z,15Z)-octadecatetraenoyl-CoA(4-) | mitochondrion | - | (ACAD9 and HADHA and HADHB) or (ACAD11 and HADHA and HADHB) or (HADHA and HADHB and ACADL) or (HADHA and HADHB and ACADVL) | -
FAOXC205_5Z_8Z_11Z_14Z_17Zm: Beta oxidation of fatty acid | H2O + NAD(1-) + coenzyme A(4-) + FAD + (5Z,8Z,11Z,14Z,17Z)-icosapentaenoyl-CoA(4-) → H+ + NADH(2-) + FADH2(2-) + acetyl-CoA(4-) + C18:5 fatty acyl-coa, derived from C20:5 | mitochondrion | - | (ACAD9 and HADHA and HADHB) or (ACAD11 and HADHA and HADHB) or (HADHA and HADHB and ACADL) or (HADHA and HADHB and ACADVL) | -
C60CPT2: carnitine O-hexanoyl transferase | coenzyme A(4-) + O-hexanoylcarnitine → (R)-carnitine + hexanoyl-CoA(4-) | mitochondrion | - | CPT2 | -
C100CPT2: carnitine O-hexanoyl transferase | coenzyme A(4-) + O-decanoylcarnitine → (R)-carnitine + decanoyl-CoA(4-) | mitochondrion | - | CPT2 | -
C120CPT2: carnitine transferase | coenzyme A(4-) + O-lauroyl-L-carnitine → (R)-carnitine + lauroyl-CoA(4-) | mitochondrion | - | CPT2 | -
r0242: Glycerone phosphate phosphohydrolase (alkaline optimum) EC:3.1.3.1 | H2O + glycerone phosphate(2-) ⇌ phosphate + glycerone | extracellular space | 3.1.3.1 | ALPL | 1730777, 3042787
r0317: citrate hydro-lyase Citrate cycle (TCA cycle) / Glyoxylate and dicarboxylate metabolism EC:4.2.1.4 | citrate(3-) ⇌ H2O + cis-aconitate(3-) | mitochondrion | 4.2.1.4 | ACO1 or ACO2 | 15263083, 16511074
r0426: isocitrate hydro-lyase Citrate cycle (TCA cycle) / Glyoxylate and dicarboxylate metabolism EC:4.2.1.3 | isocitrate(3-) ⇌ H2O + cis-aconitate(3-) | mitochondrion | 4.2.1.3 | ACO1 or ACO2 | 15263083, 16511074
r0319: Propanoate:CoA ligase (AMP-forming) Propanoate metabolism EC:6.2.1.1 EC:6.2.1.17 | 2 H+ + ATP(4-) + propionate → diphosphate(3-) + Propinol adenylate | mitochondrion | - | ACSS2 or ACSS1 or ACSS3 | 10843999, 1924964, 2009071, 2884217, 7341659
r0380: Lactose 6-phosphate galactohydrolase Galactose metabolism EC:3.2.1.23 | H2O + Lactose-6P ⇌ phosphate + lactose | extracellular space | 3.2.1.23 | GLB1 | 3109378
r0383: pyruvate:[dihydrolipoyllysine-residue acetyltransferase]-lipoyllysine 2-oxidoreductase (decarboxylating, acceptor-acetylating) EC:1.2.4.1 | H+ + pyruvate + lipoamide → CO2 + S(6)-acetyldihydrolipoamide | mitochondrion | 1.2.4.1 | (PDHA1 and PDHB) or PDHA2 | 18032470, 2323578, 2748588
r0385: 3-methyl-2-oxobutanoate:[dihydrolipoyllysine-residue (2-methylpropanoyl)transferase] lipoyllysine 2-oxidoreductase (decarboxylating, acceptor-2-methylpropanoylating) EC:1.2.4.4 | H+ + 3-methyl-2-oxobutanoate + lipoamide → CO2 + S(8)-(2-methylpropanoyl)dihydrolipoamide | mitochondrion | 1.2.4.4 | TMEM91 and BCKDHA and BCKDHB | 11839747, 12387880, 15576032
r0386: 4-methyl-2-oxopentanoate:[dihydrolipoyllysine-residue (2-methylpropanoyl)transferase] lipoyllysine 2-oxidoreductase (decarboxylating, acceptor-2-methylpropanoylating) EC:1.2.4.4 | H+ + 4-methyl-2-oxopentanoate + lipoamide → CO2 + S(8)-(3-methylbutanoyl)dihydrolipoamide | mitochondrion | 1.2.4.4 | TMEM91 and BCKDHA and BCKDHB | 11839747, 12387880, 15576032
r0390: Isomaltose 6-alpha-D-glucanohydrolase Starch and sucrose metabolism EC:3.2.1.10 | H2O + isomaltose ⇌ 2 D-glucopyranose | extracellular space | 3.2.1.10 | SI | 17194452
r0737: 3-Ketolactose galactohydrolase Galactose metabolism EC:3.2.1.23 | H2O + 3-Ketolactose ⇌ D-glucopyranose + 3-keto-beta-D-galactose | extracellular space | 3.2.1.23 | GLB1 | 3109378
r0451: 2-Oxoadipate:lipoamde 2-oxidoreductase(decarboxylating and acceptor-succinylating) Lysine degradation EC:1.2.4.2 | H+ + 2-oxoadipate(2-) + lipoamide → CO2 + S(8)-glutaryldihydrolipoamide | mitochondrion | 1.2.4.2 | OGDH | 10676873
r0559: aldehyde oxidase Tyrosine metabolism EC:1.2.3.1 | H2O + dioxygen + 2,5-dihydroxybenzaldehyde → hydrogen peroxide + H+ + 2,5-dihydroxybenzoate | cytoplasm | 1.2.3.1 | AOX1 | 11569919, 16143537
r0587: 4-Nitrophenyl phosphate phosphohydrolase gamma-Hexachlorocyclohexane degradation EC:3.1.3.2 EC:3.1.3.41 EC:3.1.3.1 | H2O + 4-nitrophenyl phosphate(2-) ⇌ 4-nitrophenolate + phosphate | extracellular space | 3.1.3.41 | ALPL | 11797369, 1730777, 388794
r0598: L-Fucose ketol-isomerase Fructose and mannose metabolism EC:5.3.1.25 | L-fucose → L-fuculose | cytoplasm | 5.3.1.25 | - | 457669, 5050937
r0610: CTP:D-Tagatose 6-phosphate 1-phosphotransferase Galactose metabolism EC:2.7.1.11 | CTP(4-) + D-tagatofuranose 6-phosphate(2-) ⇌ H+ + CDP(3-) + D-tagatofuranose 1,6-bisphosphate(4-) | cytoplasm | 2.7.1.11 | PFKL | 131802, 1810251, 193556, 2987258, 6091737
r0611: ITP:D-Tagatose 6-phosphate 1-phosphotransferase Galactose metabolism EC:2.7.1.11 | ITP(3-) + D-tagatofuranose 6-phosphate(2-) ⇌ H+ + IDP(3-) + D-tagatofuranose 1,6-bisphosphate(4-) | cytoplasm | 2.7.1.11 | - | 131802, 1810251
r0627: Galactosylglycerol galactohydrolase Galactose metabolism EC:3.2.1.22 EC:3.2.1.23 | H2O + 3-O-beta-D-galactosyl-sn-glycerol ⇌ D-galactose + glycerol | extracellular space | 3.2.1.23 | GLA | 3569296
r1411: D-Galactosyl-N-acetyl-D-galactosaminyl-(N-acetylneuraminyl)-D- galactosyl-D-glucosylceramide galactohydrolase EC:3.2.1.23 | H2O + GM1-pool ⇌ D-galactose + GM2-pool | extracellular space | 3.2.1.23 | GLB1 | 12133002, 4475632, 5810070
H2OGLYAQPt: water and glycerol transport by AQP | H2O [extracellular space] + glycerol [extracellular space] ⇌ H2O [cytoplasm] + glycerol [cytoplasm] | several | - | AQP10 or AQP3 or AQP7 or AQP9 | 12948772, 15557734, 16079275, 17571212, 22248325, 24653705
r0644: (S)-Methylmalonate semialdehyde:oxygen oxidoreductase Valine, leucine and isoleucine degradation EC:1.2.3.1 | H2O + dioxygen + 2-methyl-3-oxopropanoate → hydrogen peroxide + H+ + methylmalonic acid | cytoplasm | 1.2.3.1 | AOX1 | 11569919, 16143537
r0648: (5-Glutamyl)-peptide:amino-acid 5-glutamyltransferase Cyanoamino acid metabolism EC:2.3.2.2 | H+ + L-glutamate(1-) + 3-cyano-L-alanine ⇌ H2O + gamma-Glutamyl-beta-cyanoalanine | extracellular space | 2.3.2.2 | GGT1 or GGT2P or GGT5 or GGT6 or GGT7 or GGTLC1 or GGTLC2 or GGTLC3 | 1968061
r0649: (5-Glutamyl)-peptide:amino-acid 5-glutamyltransferase Cyanoamino acid metabolism EC:2.3.2.2 | H+ + L-glutamate(1-) + 3-cyano-L-alanine ⇌ H2O + CO2 + gamma-Glutamyl-3-aminopropiononitrile | extracellular space | 2.3.2.2 | GGT1 or GGT2P or GGT5 or GGT6 or GGT7 or GGTLC1 or GGTLC2 or GGTLC3 | 1968061
r0670: (S)-3-Methyl-2-oxopentanoate:[dihydrolipoyllysine-residue (2-methylpropanoyl)transferase] lipoyllysine 2-oxidoreductase (decarboxylating, acceptor-2-methylpropanoylating) EC:1.2.4.4 | H+ + 3-methyl-2-oxovalerate + lipoamide → CO2 + S(8)-(2-methylbutanoyl)dihydrolipoamide | mitochondrion | 1.2.4.4 | TMEM91 and BCKDHA and BCKDHB | 11839747, 12387880, 15576032
r0707: 2-Amino-4-hydroxy-6-(erythro-1,2,3-trihydroxypropyl) dihydropteridine triphosphate phosphohydrolase (alkaline optimum) Folate biosynthesis EC:3.1.3.1 | 3 H2O + 7,8-dihydroneopterin 3'-triphosphate(4-) ⇌ 2 H+ + 3 phosphate + 7,8-dihydroneopterin | extracellular space | 3.1.3.1 | ALPL | 1730777
r0716: (S)-3-Hydroxyhexadecanoyl-CoA hydro-lyase Fatty acid elongation in mitochondria / Fatty acid metabolism EC:4.2.1.17 | H2O + (E)-hexadec-2-enoyl-CoA(4-) → (S)-3-hydroxypalmitoyl-CoA(4-) | mitochondrion | 4.2.1.17 | ECHS1 and EHHADH and HADHA | 8012501, 8188243
r0774: Uroporphyrinogen I carboxy-lyase Porphyrin and chlorophyll metabolism EC:4.1.1.37 | 4 H+ + uroporphyrinogen I(8-) ⇌ 4 CO2 + coproporphyrinogen I(4-) | extracellular space | 4.1.1.37 | UROD | 17360334
r0775: Formamidopyrimidine nucleoside triphosphate 7,8-8,9-dihydrolase Folate biosynthesis EC:3.5.4.16 | H2O + Formamidopyrimidine nucleoside triphosphate ⇌ 5 H+ + formate + 2,5-diamino-6-ribosylamino-4(3H)pyrimidinone 5'-triphosphate | cytoplasm | 3.5.4.16 | GCH1 | 10727395
r0779: 3-Hydroxy-2-methylpropanoyl-CoA hydrolase EC:3.1.2.4 | H2O + 3-hydroxy-2-methylpropanoyl-CoA(4-) → H+ + coenzyme A(4-) + 3-hydroxy-2-isobutyrate | mitochondrion | 3.1.2.4 | HIBCH | 11580916, 8188708
r0795: Spontaneous reaction | H2O + hydroxidodioxidosulfidosulfate(1-) → 2 H+ + sulfate + hydrosulfide | cytoplasm | 1.5.1.20 | - | 1119805, 2383427
r1109: Citrate oxaloacetate-lyase ((pro-3S)-CH2COO- -->acetate) Citrate cycle (TCA cycle) EC:4.1.3.6 | citrate(3-) → acetate + oxaloacetate(2-) | mitochondrion | 4.1.3.6 | - | 11741334
r1173: EC:3.1.1.13 | H2O + cholesteryl palmitate → H+ + cholesterol + palmitate | lysosome | 3.1.1.13 | CEL or LIPA | 11230747, 8112342
r1176: EC:3.1.1.13 | H2O + cholesteryl stearate → cholesterol + stearate + H+ | lysosome | 3.1.1.13 | CEL or LIPA | 11230747, 8112342
r1178: EC:3.1.1.13 | H2O + cholesteryl oleate → H+ + cholesterol + oleate | lysosome | 3.1.1.13 | CEL or LIPA | 11230747, 8112342
r1180: EC:3.1.1.13 | H2O + cholesteryl linoleate → H+ + cholesterol + linoleate | lysosome | 3.1.1.13 | CEL or LIPA | 11230747, 8112342
r1184: EC:3.1.1.13 | H2O + Cholesterol-ester-arach → H+ + cholesterol + arachidonate | lysosome | 3.1.1.13 | CEL or LIPA | 11230747, 8112342
r1321: Virtual reaction/potential definition | NADH(2-) + H+ ⇌ NAD(1-) + 2 NADH-redox-potential | endoplasmic reticulum | - | - | 17466261
r1329: Virtual reaction/potential definition | FADH2(2-) ⇌ FAD + FADH-redox-potential | cytoplasm | - | - | 17466261
r1377: S-(hydroxymethyl)glutathione synthase Methane metabolism EC:4.4.1.22 | formaldehyde + glutathionate(1-) ⇌ S-(hydroxymethyl)glutathione(1-) | cytoplasm | 4.4.1.22 | - | -
r1391: amylo-1,6-glucosidase, 4-alpha-glucanotransferase  EC:2.4.1.25 | phosphorylase-limit dextrin (glycogenin-1,6{4[1,4-Glc], 4[1,4-Glc]}) → Glycogenin-G7G1 | cytoplasm | 2.4.1.25 | AGL | 12133002, 4475632, 5810070
r1392: amylo-1,6-glucosidase, 4-alpha-glucanotransferase  EC:3.2.1.33 | H2O + Glycogenin-G7G1 → D-glucopyranose + glycogen, structure 3 (glycogenin-7[1,4-Glc]) | cytoplasm | 3.2.1.33 | AGL | 12133002, 4475632, 5810070
r1431: 2-Deoxyuridine 5-diphosphate:oxidized-thioredoxin 2-oxidoreductase Pyrimidine metabolism EC:1.17.4.1 | H2O + dADP(3-) + thioredoxin disulfide → ADP(3-) + thioredoxin | mitochondrion | 1.17.4.1 | RRM1 and RRM2 and RRM2B | 5553404, 5671058
r1432: 2-Deoxyuridine 5-diphosphate:oxidized-thioredoxin 2-oxidoreductase Pyrimidine metabolism EC:1.17.4.1 | H2O + dGDP(2-) + thioredoxin disulfide → GDP(3-) + thioredoxin | mitochondrion | 1.17.4.1 | RRM1 and RRM2 and RRM2B | 5553404, 5671058
r1466: EC:2.3.1.86 | 2 dioxygen + 4 H+ + 2 NADPH(4-) + 2 malonyl-CoA(5-) + gamma-linolenoyl-CoA(4-) → 2 H2O + 2 NADP(3-) + 4 CO2 + 2 coenzyme A(4-) + all-cis-icosa-8,11,14-trienoyl-CoA | endoplasmic reticulum | 2.3.1.86 | - | -
RE2848C: RE2848 | H+ + 4 superoxide + 3 (4Z,7Z,10Z,13Z,16Z,19Z)-docosahexaenoate ⇌ 2 H2O + 3 11-peroxy-docosahexaenoate | cytoplasm | - | - | 10694406
RE2849C: RE2849 | H+ + 4 superoxide + 3 (4Z,7Z,10Z,13Z,16Z,19Z)-docosahexaenoate ⇌ 2 H2O + 3 7-peroxy-docosahexaenoate | cytoplasm | - | - | 10694406
RE2850C: RE2850 | H+ + 4 superoxide + 3 (4Z,7Z,10Z,13Z,16Z,19Z)-docosahexaenoate ⇌ 2 H2O + 3 14-HPDHE(1-) | cytoplasm | - | - | 10694406
RE2851C: RE2851 | H+ + 4 superoxide + 3 (4Z,7Z,10Z,13Z,16Z,19Z)-docosahexaenoate ⇌ 2 H2O + 3 17-peroxy-docosahexaenoate | cytoplasm | - | - | 10694406
RE2852C: RE2852 | 5 H+ + 5 superoxide + 3 (4Z,7Z,10Z,13Z,16Z,19Z)-docosahexaenoate ⇌ 4 H2O + 3 10-peroxy-docosahexaenoate | cytoplasm | - | - | 10694406
RE2860C: RE2860 | dioxygen + L-ascorbate + 10-peroxy-docosahexaenoate → monodehydro-L-ascorbate(1-) + 14-hydroperoxy-H4-neuroprostane | cytoplasm | - | - | 10694406, 12088281
RE2872C: RE2872 | L-ascorbate + 14-hydroperoxy-H4-neuroprostane ⇌ H2O + dehydroascorbide(1-) + 14-hydroxy-E4-neuroprostane | cytoplasm | - | - | 10694406, 12088281
RE2864C: RE2864 | 4-hydroperoxy-H4-neuroprostane + L-ascorbate ⇌ H2O + 4-hydroxy-D4-neuroprostane + dehydroascorbide(1-) | cytoplasm | - | - | 10694406, 12088281
RE2865C: RE2865 | 4-hydroperoxy-H4-neuroprostane + L-ascorbate ⇌ H2O + 4-hydroxy-E4-neuroprostane + dehydroascorbide(1-) | cytoplasm | - | - | 10694406, 12088281
RE2866C: RE2866 | L-ascorbate + 7-hydroperoxy-H4-neuroprostane ⇌ H2O + dehydroascorbide(1-) + 7-hydroxy-E4-neuroprostane | cytoplasm | - | - | 10694406, 12088281
RE2867C: RE2867 | L-ascorbate + 7-hydroperoxy-H4-neuroprostane ⇌ H2O + dehydroascorbide(1-) + 7-hydroxy-D4-neuroprostane | cytoplasm | - | - | 10694406, 12088281
RE2868C: RE2868 | L-ascorbate + 11-hydroperoxy-H4-neuroprostane ⇌ H2O + dehydroascorbide(1-) + 11-hydroxy-E4-neuroprostane | cytoplasm | - | - | 10694406, 12088281
RE2869C: RE2869 | L-ascorbate + 11-hydroperoxy-H4-neuroprostane ⇌ H2O + dehydroascorbide(1-) + 11-hydroxy-D4-neuroprostane | cytoplasm | - | - | 10694406, 12088281
RE2870C: RE2870 | L-ascorbate + 10-hydroperoxy-H4-neuroprostane ⇌ H2O + dehydroascorbide(1-) + 10-hydroxy-E4-neuroprostane | cytoplasm | - | - | 10694406, 12088281
RE2871C: RE2871 | L-ascorbate + 10-hydroperoxy-H4-neuroprostane ⇌ H2O + dehydroascorbide(1-) + 10-hydroxy-D4-neuroprostane | cytoplasm | - | - | 10694406, 12088281
RE2873C: RE2873 | L-ascorbate + 14-hydroperoxy-H4-neuroprostane ⇌ H2O + dehydroascorbide(1-) + 14-hydroxy-D4-neuroprostane | cytoplasm | - | - | 10694406, 12088281
RE2874C: RE2874 | L-ascorbate + 13-hydroperoxy-H4-neuroprostane ⇌ H2O + dehydroascorbide(1-) + 13-hydroxy-E4-neuroprostane | cytoplasm | - | - | 10694406, 12088281
RE2875C: RE2875 | 13-hydroperoxy-H4-neuroprostane + L-ascorbate ⇌ H2O + 13-hydroxy-D4-neuroprostane + dehydroascorbide(1-) | cytoplasm | - | - | 10694406, 12088281
RE2876C: RE2876 | 17-hydroperoxy-H4-neuroprostane + L-ascorbate ⇌ H2O + 17-hydroxy-E4-neuroprostane + dehydroascorbide(1-) | cytoplasm | - | - | 10694406, 12088281
RE2877C: RE2877 | 17-hydroperoxy-H4-neuroprostane + L-ascorbate ⇌ H2O + 17-hydroxy-D4-neuroprostane + dehydroascorbide(1-) | cytoplasm | - | - | 10694406, 12088281
RE2878C: RE2878 | L-ascorbate + 20-hydroperoxy-H4-neuroprostane ⇌ H2O + dehydroascorbide(1-) + 20-hydroxy-D4-neuroprostane | cytoplasm | - | - | 10694406, 12088281
RE2880C: RE2880 | L-ascorbate + 20-hydroperoxy-H4-neuroprostane ⇌ H2O + dehydroascorbide(1-) + 20-hydroxy-E4-neuroprostane | cytoplasm | - | - | 10694406, 12088281
RE2853C: RE2853 | H+ + 4 superoxide + 3 (4Z,7Z,10Z,13Z,16Z,19Z)-docosahexaenoate ⇌ 2 H2O + 3 16-peroxy-docosahexaenoate | cytoplasm | - | - | 10694406
RE2854C: RE2854 | 5 H+ + 5 superoxide + 3 (4Z,7Z,10Z,13Z,16Z,19Z)-docosahexaenoate ⇌ 4 H2O + 3 8-peroxy-docosahexaenoate | cytoplasm | - | - | 10694406
RE2856C: RE2856 | 4 dioxygen + 3 (4Z,7Z,10Z,13Z,16Z,19Z)-docosahexaenoate → 2 11-peroxy-docosahexaenoate + 4-hydroperoxy-H4-neuroprostane + 2 H+ | cytoplasm | - | - | 10694406, 12088281
RE2857C: RE2857 | 4 dioxygen + 3 (4Z,7Z,10Z,13Z,16Z,19Z)-docosahexaenoate → 2 11-peroxy-docosahexaenoate + 7-hydroperoxy-H4-neuroprostane + 2 H+ | cytoplasm | - | - | 10694406, 12088281
RE2858C: RE2858 | 4 dioxygen + 3 (4Z,7Z,10Z,13Z,16Z,19Z)-docosahexaenoate → 2 14-HPDHE(1-) + 10-hydroperoxy-H4-neuroprostane + 2 H+ | cytoplasm | - | - | 10694406, 12088281
RE2859C: RE2859 | 4 dioxygen + 3 (4Z,7Z,10Z,13Z,16Z,19Z)-docosahexaenoate → 2 7-peroxy-docosahexaenoate + 11-hydroperoxy-H4-neuroprostane + 2 H+ | cytoplasm | - | - | 10694406, 12088281
RE2861C: RE2861 | 4 dioxygen + 3 (4Z,7Z,10Z,13Z,16Z,19Z)-docosahexaenoate → 2 17-peroxy-docosahexaenoate + 13-hydroperoxy-H4-neuroprostane + 2 H+ | cytoplasm | - | - | 10694406, 12088281
RE2862C: RE2862 | 4 dioxygen + 3 (4Z,7Z,10Z,13Z,16Z,19Z)-docosahexaenoate → 2 16-peroxy-docosahexaenoate + 20-hydroperoxy-H4-neuroprostane + 2 H+ | cytoplasm | - | - | 10694406, 12088281
RE2863C: RE2863 | 4 dioxygen + 3 (4Z,7Z,10Z,13Z,16Z,19Z)-docosahexaenoate → 2 14-HPDHE(1-) + 17-hydroperoxy-H4-neuroprostane + 2 H+ | cytoplasm | - | - | 10694406, 12088281
OAADC: oxaloacetate decarboxylase | H+ + oxaloacetate(2-) → pyruvate + CO2 | cytoplasm | 1.1.1.38, 1.1.1.40, 4.1.1.3 | - | -
Tyr_ggnt | Tyr-194 of apo-glycogenin protein (primer for glycogen synthesis) [extracellular space] → Tyr-194 of apo-glycogenin protein (primer for glycogen synthesis) [cytoplasm] | several | - | - | -
fumt: Fumarate transport | fumarate(2-) [extracellular space] ⇌ fumarate(2-) [cytoplasm] | several | - | - | -
xmpt: Xanthosine 5-phosphate transport | 5'-xanthylate(2-) [extracellular space] ⇌ 5'-xanthylate(2-) [cytoplasm] | several | - | - | -
dcmpt: dCMP transport | dCMP(2-) [extracellular space] ⇌ dCMP(2-) [cytoplasm] | several | - | - | -
biomass_DNA: DNA component of biomass | 0.941643 dATP(4-) [nucleus] + 0.674429 dCTP [nucleus] + 0.707 dGTP [nucleus] + 0.935071 dTTP(4-) [nucleus] → DNA component of biomass [cytoplasm] | several | - | - | 23455439
biomass_RNA: RNA component of biomass | 0.925862 ATP(4-) + 0.673034 CTP(4-) + 0.622707 GTP(4-) + 0.921483 UTP(4-) → RNA component of biomass | cytoplasm | - | - | 23455439
biomass_carbohydrate: carbohydrate component of biomass | 3.87592 D-glucopyranose 6-phosphate(2-) → carbohydrate component of biomass | cytoplasm | - | - | 23455439
biomass_lipid: lipid component of biomass | 0.21032 cholesterol + 0.120186 cardiolipin + 0.240361 1-phosphatidyl-1D-myo-inositol(1-) + 1.59237 phosphatidylcholine + 0.570866 phosphatidylethanolamine + 0.0300412 phosphatidylglycerol(1-) + 0.180268 sphingomyelin d18:1(1+) + 0.0600928 phosphatidyl-L-serine(1-) → lipid component of biomass | cytoplasm | - | - | 23455439
ADNCNT3tc: adenosine transport CNT3 | adenosine [extracellular space] + H+ [extracellular space] ⇌ adenosine [cytoplasm] + H+ [cytoplasm] | several | - | SLC28A3 or SLC29A4 | 11032837, 12856181, 15371301, 15501974, 18600539, 24653705
CYTDt2r: cytidine transport in via proton symport, reversible | H+ [extracellular space] + cytidine [extracellular space] ⇌ H+ [cytoplasm] + cytidine [cytoplasm] | several | - | SLC28A3 | 11032837, 12856181, 15371301, 15501974, 18600539, 24653705
DHEASABCCte: DHEA transport by ABCA11 | ATP(4-) [cytoplasm] + H2O [cytoplasm] + dehydroepiandrosterone sulfate(1-) [cytoplasm] → H+ [cytoplasm] + ADP(3-) [cytoplasm] + phosphate [cytoplasm] + dehydroepiandrosterone sulfate(1-) [extracellular space] | several | - | ABCC11 | 12764137, 15537867, 17092765, 21182469, 24653705
DOPAENT4tc: dopa transport by ENT4 | H+ [extracellular space] + dopaminium(1+) [extracellular space] ⇌ H+ [cytoplasm] + dopaminium(1+) [cytoplasm] | several | - | SLC29A4 | 16873718, 18600539, 24653705
GSNt2r: guanosine transport in via proton symport reversible | H+ [extracellular space] + guanosine [extracellular space] ⇌ H+ [cytoplasm] + guanosine [cytoplasm] | several | - | SLC28A3 | 11032837, 12856181, 15371301, 15501974, 18600539, 24653705
HDCAFAPMtc: hexadecanoate transport by FAT | palmitate [extracellular space] → palmitate [cytoplasm] | several | - | CD36 or GOT2 | 11078015, 20086080, 24653705, 9537447
INSt2: inosine transport in via proton symport, reversible | H+ [extracellular space] + inosine [extracellular space] ⇌ H+ [cytoplasm] + inosine [cytoplasm] | several | - | SLC28A3 | 11032837, 12856181, 15371301, 15501974, 18600539, 24653705
LEUKABCtc: leukotriene transport by ABCA8 | ATP(4-) [cytoplasm] + H2O [cytoplasm] + leukotriene C4(2-) [extracellular space] → H+ [cytoplasm] + ADP(3-) [cytoplasm] + phosphate [cytoplasm] + leukotriene C4(2-) [cytoplasm] | several | - | ABCA8 | 12379217, 24653705
LGNCFATtc: lignocerate transport by FAT | lignocerate [extracellular space] → lignocerate [cytoplasm] | several | - | CD36 or GOT2 | 16477381, 17466567, 19185504, 24653705